Organism: Homo sapiens

Ligands in cell-cell communication lists:
- Sphingosine 1-phosphate: listed by MEBOCOST, MetaLinksDB; metabolite receptor; metabolite activation
- ADP: listed by MetaLinksDB; metabolite activation; score 900
- AGT (Angiotensinogen): listed by NicheNet v1; predicted
- AVP (Vasopressin-neurophysin 2-copeptin): listed by NicheNet v1; predicted
- Adenosine triphosphate: listed by MetaLinksDB; metabolite activation; score 900
- CCK (Cholecystokinin): listed by NicheNet v1; predicted
- EDN1 (Endothelin-1): listed by NicheNet v1; predicted
- EDN2 (Endothelin-2): listed by NicheNet v1; predicted
- EDN3 (Endothelin-3): listed by NicheNet v1; predicted
- F2 (Prothrombin): listed by NicheNet v1; predicted
- GAST (Gastrin): listed by NicheNet v1; predicted
- GCG (Pro-glucagon): listed by NicheNet v1; predicted
- GHRL (Appetite-regulating hormone): listed by NicheNet v1; predicted
- GNRH1 (Progonadoliberin-1): listed by NicheNet v1; predicted
- GRP (Gastrin-releasing peptide): listed by NicheNet v1; predicted
- HCRT (Hypocretin neuropeptide precursor): listed by NicheNet v1; predicted
- LysoPA(18:1(9Z)/0:0): listed by MetaLinksDB; metabolite activation
- NMB (Neuromedin-B): listed by NicheNet v1; predicted
- NPFF (Pro-FMRFamide-related neuropeptide FF): listed by NicheNet v1; predicted
- NTS (Neurotensin/neuromedin N): listed by NicheNet v1; predicted
- OXT (Oxytocin-neurophysin 1 proprotein): listed by NicheNet v1; predicted
- PMCH (Pro-MCH): listed by NicheNet v1; predicted
- PROK1 (Prokineticin-1): listed by NicheNet v1; predicted
- QRFP (Orexigenic neuropeptide QRFP): listed by NicheNet v1; predicted
- SAA1 (Serum amyloid A-1 protein): listed by NicheNet v1; predicted
- TRH (Pro-thyrotropin-releasing hormone): listed by NicheNet v1; predicted
- UTS2 (Urotensin-2): listed by NicheNet v1; predicted
- UTS2B (Urotensin-2B): listed by NicheNet v1; predicted
- Uridine 5'-diphosphate: listed by MetaLinksDB; metabolite activation; score 909
- Uridine triphosphate: listed by MetaLinksDB; metabolite activation; score 800
- XCL1 (Lymphotactin): listed by NicheNet v1; predicted
- XCL2 (Cytokine SCM-1 beta): listed by NicheNet v1; predicted

Receptor: P2RY10
Protein name: Putative P2Y purinoceptor 10